# C5x-C8y:*-*:C2x+C2y+O5x-C8x+C8y+O2x; N2a-N5x:*-C8y:C2y-C8y; O5x-O2x:*-C8y:C5x-C8y
KEGG reaction class RC03123 (atom-type changes at the reaction centre, the different atoms and the matched atoms)

Substrate-product pairs
  2-Aminophenoxazin-3-one / 6-Iminocyclohexa-2,4-dienone

Reactions
  2 6-Iminocyclohexa-2,4-dienone + Acceptor <=> 2-Aminophenoxazin-3-one + Reduced acceptor (R08763)
